Organism: Streptococcus equi subsp. zooepidemicus (strain H70)

Sub-pathway: malonyl-CoA from acetyl-CoA
Step 1 of 1: Acetyl-coenzyme A carboxylase carboxyl transferase subunit alpha, gene accA (SZO_15640), UniProt C0ME08, EC 2.1.3.15
  N(6)-carboxybiotinyl-L-lysyl-[protein] + acetyl-CoA = N(6)-biotinyl-L-lysyl-[protein] + malonyl-CoA [RHEA:54728]
  Location: Cytoplasm
  Function: Component of the acetyl coenzyme A carboxylase (ACC) complex. First, biotin carboxylase catalyzes the carboxylation of biotin on its carrier protein (BCCP) and then the CO(2) group is transferred by the carboxyltransferase to acetyl-CoA to form malonyl-CoA.
  Evidence for the pathway: by sequence model
Step 1 of 1: Acetyl-coenzyme A carboxylase carboxyl transferase subunit beta, gene accD (SZO_15650), UniProt C0ME09, EC 2.1.3.15
  N(6)-carboxybiotinyl-L-lysyl-[protein] + acetyl-CoA = N(6)-biotinyl-L-lysyl-[protein] + malonyl-CoA [RHEA:54728]
  Cofactors: Zn(2+)
  Location: Cytoplasm
  Evidence for the pathway: by sequence model

Pathway: malonyl-CoA biosynthesis (lipid metabolism) in Streptococcus equi subsp. zooepidemicus (strain H70).
